Trp_leader regulon
Vibrio salmonicida LFI1238, RegPrecise 3

Biological process: Tryptophan biosynthesis
Regulator family: RF00513
Regulog: Trp_leader - Vibrionales
Regulator type: RNA regulatory element
Size: 6 genes in 1 operons
Method: comparative genomics reconstruction; positions are relative to the first gene's start codon

Regulated operons:
Operon trpE-trpG-trpD-trpC-trpB-trpA
  Element: TCAACGTTGGTGGCA... at -213 (score 35)
  trpE (VSAL_I1154): Anthranilate synthase, aminase component (EC 4.1.3.27)
  trpG (VSAL_I1153): Anthranilate synthase, amidotransferase component (EC 4.1.3.27)
  trpD (VSAL_I1152): Anthranilate phosphoribosyltransferase (EC 2.4.2.18)
  trpC (VSAL_I1151): Indole-3-glycerol phosphate synthase (EC 4.1.1.48) / Phosphoribosylanthranilate isomerase (EC 5.3.1.24)
  trpB (VSAL_I1150): Tryptophan synthase beta chain (EC 4.2.1.20)
  trpA (VSAL_I1149): Tryptophan synthase alpha chain (EC 4.2.1.20)
